Protoheme biosynthesis in Methylibium petroleiphilum (strain ATCC BAA-1232 / LMG 22953 / PM1)

Class: Porphyrin-containing compound metabolism

Sub-pathway: protoheme from protoporphyrin-IX
Step 1 of 1: Ferrochelatase, gene hemH (Mpe_A2495), UniProt A2SIR1, EC 4.98.1.1
  heme b + 2 H(+) = protoporphyrin IX + Fe(2+) [RHEA:22584]
  Location: Cytoplasm
  Evidence for the pathway: by sequence model
